Pathway figure: Integrated Metabolome and Transcriptome Analyses Reveal Dissimilarities in the Anthocyanin Synthesis Pathway Between Different Developmental Leaf Color Transitions in Hopea hainanensis (Dipterocarpaceae)
Paper: Integrated Metabolome and Transcriptome Analyses Reveal Dissimilarities in the Anthocyanin Synthesis Pathway Between Different Developmental Leaf Color Transitions in Hopea hainanensis (Dipterocarpaceae). Guihua Huang, et al. Front Plant Sci. 2022;13:830413. PMC8928120, F6

Caption: Anthocyanin biosynthetic pathway in the young red leaves of H. hainanensis. Metabolites, in red boxes indicate the DAMs enriched in phenylpropanoid biosynthesis (ko00940), flavonoid biosynthesis (ko00941), and anthocyanin biosynthesis (ko00942) between RU vs. GU and RL vs. RU. Heatmaps represent DEGs enriched in anthocyanin biosynthesis pathway with | log2Fold Change| ≥ 2 in the comparison of RU vs. GU and RL vs. RU. Heatmaps are ordered by GL, GU, RL, and RU from left to right, with colors indicating the log2Fpkm relative expression. Colored stars indicate a significant correlation between an increase in metabolite accumulation and an increase in the expression of an associated gene. Enzyme abbreviations: PAL, phenylalanine ammonium lyase; C4H, cinnamate-4-hydroxylase; 4CL, 4-coumaroyl-CoA synthase; CHS, Chalcone synthase; CHI, chalcone isomerase; F3H, flavanone 3-hydroxylase; F3′H, flavonoid-3′-hydroxylase; DFR, dihydroflavonol 4-reductase; ANS, anthocyanidin synthase; UFGT, UDP-glucose flavonoid 3-O glucosyltransferase; FLS, flavonol synthase.
